Transcriptome Analysis of Dual FXR and GPBAR1 Agonism in Rodent Model of NASH Reveals Modulation of Lipid Droplets Formation.
Transcriptome Analysis of Dual FXR and GPBAR1 Agonism in Rodent Model of NASH Reveals Modulation of Lipid Droplets Formation. Adriana Carino, et al. Nutrients. 2019 May;11(5):1132. PMC6567134, Figure 8

Schematic representation of the transcriptional regulation and role of CIDE pathway in controlling hepatic lipid metabolism (red and green arrows indicate respectively up- and down- regulated genes) Under HFD–F treatment the gene expression of protein involved in triglycerides synthesis and storage, resulted increased. Particularly the HFD–F via Srebf1 activation, promoted the transcription of lipidogenic genes, such as Fasn and Cidea. BAR502 activates FXR thus suppressing a cluster of genes downstream to Srebf1 including fatty acid synthase (Fasn) and Cell death-inducing DFF45-like effector (CIDE) genes, Cidea and Cidec, involved in lipid droplets formation and triglycerides storage.

Automatic matches of the figure's words to Homo sapiens gene names (unchecked): CD36, FASN, APOA4, AGPAT1, MOGAT1, TG, LPIN1, CIDEC, CIDEA, SREBF1
